EC 4.3.1.6: beta-alanyl-CoA ammonia-lyase (BRENDA)
Reaction: beta-alanyl-CoA = acryloyl-CoA + NH3
Class: Lyases > Carbon-nitrogen lyases > Ammonia-lyases
Synonyms: ammonia-lyase, beta-alanyl coenzyme A, beta-alanyl coenzyme A ammonia-lyase, ACL, beta-alanyl-CoA:ammonia lyase 2
KEGG pathways: Propanoate metabolism; beta-Alanine metabolism

Protein in Anaerotignum propionicum: studied in [Stadtman 1955]; acl2 (Q6KC22) (DSM 1682) [Herrmann 2005]; acl2 (Q6KC22) [Heine 2014]
Natural substrates and products in Anaerotignum propionicum: the enzyme may play a role as precursor in the biosynthesis of beta-alanyl peptides such as anserine and carnosine [Stadtman 1955]; enzyme is induced by beta-alanine. The enzyme is needed to bind acryloyl-CoA, in order to keep the toxic free form at a very low level [Herrmann 2005]
Substrates and products in Anaerotignum propionicum: acrylyl-CoA + NH3 => beta-alanyl-CoA [Stadtman 1955]; acryloyl-CoA + NH3 <=> beta-alanyl-CoA [Herrmann 2005]
Inhibitors (-) in Anaerotignum propionicum: NH4+ (100 mM, 70% inhibition of NH3 elimination) [Herrmann 2005]
KM in Anaerotignum propionicum: 0.023 mM for acryloyl-CoA (pH 7.5) [Herrmann 2005]; 0.21 mM for beta-alanyl-CoA (pH 7.0) [Herrmann 2005]; 70 mM for NH3 (pH 7.5) [Herrmann 2005]
kcat in Anaerotignum propionicum: 25 s-1 for beta-alanyl-CoA (pH 7.0) [Herrmann 2005]; 195 s-1 for acryloyl-CoA (pH 7.5) [Herrmann 2005]; 301 s-1 for NH3 (pH 7.5) [Herrmann 2005]
Specific activity in Anaerotignum propionicum: 1033 µmol/min/mg [Herrmann 2005]
Source tissue in Anaerotignum propionicum: culture condition:beta-L-alanine-grown cell [Herrmann 2005]
Subunits in Anaerotignum propionicum: pentamer (5 * 15999, MALDI-TOF MS) [Herrmann 2005]; homohexamer (three dimers combine to a homohexamer) [Heine 2014]
Molecular weight in Anaerotignum propionicum: 15999 Da (5 * 15999, MALDI-TOF MS) [Herrmann 2005]; 75000 Da (gel filtration) [Herrmann 2005]
Crystal structure in Anaerotignum propionicum: crystal structure of Acl in its apo-form at a resolution of 0.97 A as well as in complex with CoA at a resolution of 1.59 A. The structures reveal that the enzyme belongs to a superfamily of proteins exhibiting a so called "hot dog fold" which is characterized by a five-stranded antiparallel beta-sheet with a long alpha-helix packed against it [Heine 2014]
Names used in Anaerotignum propionicum: beta-alanyl-CoA:ammonia lyase 2 [Herrmann 2005]; ACL [Heine 2014]

References:
[Stadtman 1955] Stadtman, E.R. The enzymatic synthesis of beta-alanyl coenzyme A (1955), J. Am. Chem. Soc., 77, 5765-5766.
[Herrmann 2005] Herrmann, G.; Selmer, T.; Jessen, H.J.; Gokarn, R.R.; Selifonova, O.; Gort, S.J.; Buckel, W. Two beta-alanyl-CoA:ammonia lyases in Clostridium propionicum (2005), FEBS J., 272, 813-821.
[Heine 2014] Heine, A.; Herrmann, G.; Selmer, T.; Terwesten, F.; Buckel, W.; Reuter, K. High resolution crystal structure of Clostridium propionicum beta-alanyl-CoA: Ammonia lyase, a new member of the "hot dog fold" protein superfamily (2014), Proteins, 82, 2041-2053.